Organism: Streptococcus pyogenes

Member: Hyaluronan synthase, gene hasA, UniProt P0C0H0, EC 2.4.1.212
  [hyaluronan](n) + UDP-N-acetyl-alpha-D-glucosamine = N-acetyl-beta-D-glucosaminyl-(1->4)-[hyaluronan](n) + UDP + H(+) [RHEA:20465]
  N-acetyl-beta-D-glucosaminyl-(1->4)-[hyaluronan](n) + UDP-alpha-D-glucuronate = [hyaluronan](n+1) + UDP + H(+) [RHEA:12528]
  Cofactors: Mg(2+)
  Location: Cell membrane; Multi-pass membrane protein

Pathway: hyaluronan biosynthesis (glycan biosynthesis) in Streptococcus pyogenes.
